Curated chemical-gene interactions, Comparative Toxicogenomics Database
Organism: Canis lupus familiaris

Effects on cell and tissue processes:
- [Rifampin results in increased xenobiotic transport] which results in decreased abundance of the compound, in Plasma (PMID 22620706)

Compound: Prednisolone (MeSH D011239)
